alpha-cyano-(3,4-dihydroxy)-N-benzylcinnamide
Oryctolagus cuniculus, Comparative Toxicogenomics Database, MeSH C095512

Interactions in context:
- [alpha-cyano-(3,4-dihydroxy)-N-benzylcinnamide co-treated with PRL protein] inhibits the reaction [Promegestone results in increased phosphorylation of HLTF protein] (PMID 20562009)
